Candidate Homo sapiens genes, from OCR of the figure and alias matching: GC, FAS, UCP1, PACC1
Candidate Mus musculus genes, from OCR of the figure and alias matching: Gc, Fas, Ucp1, Pacc1

Caption: A schematic representation of proposed mechanism of synergistic anti-obesity effects of potassium and GC complex. The combination attenuates lipogenesis via the IGF1/PI3K/AKT/GSK3β pathway. IGFR1, Insulin-like growth factor 1 receptor; PI3K, Phosphoinositide 3-kinase; AKT, Protein kinase B; GSK3β, Glycogen synthase kinase-3 beta
Paper: Dietary Potassium Synergistically Enhances Anti-Obesity Efficacy of Garcinia Cambogia Complex in High-Fat Diet-Induced Obese Mice. Eunji Park, et al. Biomol Ther (Seoul). 2025 Nov 1;33(6). PMC12580639, F6
Pathway figure: Proposed mechanism of synergistic anti-obesity effects of potassium and GC complex
